Pathway figure: Pathways for the metabolism of homocysteine
Paper: Homocysteine, B vitamins, and risk of cardiovascular disease. K. ROBINSON. Heart. 2000 Feb;83(2):127-130. PMC1729293, F1
Candidate Homo sapiens genes, from OCR of the figure and alias matching: MTHFR

Caption: Pathways for the metabolism of homocysteine. Normal transsulfuration requires cystathionine β synthase with vitamin B6 as cofactor. Remethylation requires 5, 10-methylenetetrahydrofolate reductase and methionine synthase. The latter requires folate as cosubstrate and vitamin B12 (cobalamin) as cofactor. An alternative remethylation pathway also exists using the cobalamin independent betaine-homocysteine methyltransferase.
